EC 3.5.4.11: pterin deaminase (BRENDA)
Reaction: a 2-amino-4-hydroxypteridine + H2O = a 2,4-dihydroxypteridine + NH3
Class: Hydrolases > Acting on carbon-nitrogen bonds, other than peptide bonds > In cyclic amidines
Synonyms: acrasinase, Sgx9339a, PDA, Arad3529

Protein in Priestia megaterium: studied in [Tsusue 1978, Takikawa 1979]
Substrates and products in Priestia megaterium: 2-amino-3,5-dihydropteridine-4,6-dione + H2O -> 1,5-dihydropteridine-2,4,6(3H)-trione + NH3 (i.e. xanthopterin) [Tsusue 1978, Takikawa 1979]; 2-amino-4-hydroxypteridine + H2O -> 2,4-dihydroxypteridine + NH3 (i.e. pterin; product: i.e. lumazine) [Tsusue 1978, Takikawa 1979]; 2-amino-4-oxo-3,4-dihydropteridine-6-carboxylic acid + H2O -> 2,4-dioxo-1,2,3,4-tetrahydropteridine-6-carboxylic acid + NH3 (i.e. pterin 6-carboxylate; product: i.e. 2,4-dioxo-pteridine-6-carboxylate) [Tsusue 1978, Takikawa 1979]; 2-amino-6-hydroxypteridin-4(3H)-one + H2O -> 6-hydroxypteridine-2,4(1H,3H)-dione + NH3 (i.e. 6-hydroxypterin) [Tsusue 1978, Takikawa 1979]; 2-amino-6-methylpteridin-4(3H)-one + H2O -> 6-methylpteridine-2,4(1H,3H)-dione + NH3 (i.e. 6-methylpterin) [Tsusue 1978, Takikawa 1979]; 2-amino-6-[(1R,2S)-1,2-dihydroxypropyl]pteridin-4(8H)-one + H2O -> 6-[(1R,2S)-1,2-dihydroxypropyl]pteridine-2,4(1H,3H)-dione + NH3 (i.e. biopterin) [Tsusue 1978, Takikawa 1979]; 2-amino-6-[(2S)-2-hydroxypropanoyl]-7,8-dihydropteridin-4(1H)-one + H2O -> 6-[(2S)-2-hydroxypropanoyl]-7,8-dihydropteridine-2,4(1H,3H)-dione + NH3 (i.e. sepiapterin) [Tsusue 1978, Takikawa 1979]; 2-amino-7-methylpteridin-4(3H)-one + H2O -> 7-methylpteridine-2,4(1H,3H)-dione + NH3 (i.e. 7-methylpterin) [Tsusue 1978, Takikawa 1979]; guanine, 7-carboxypterin, leucopterin, isoxanthopterin, and 6-methylisoxanthopterin do not serve as substrates [Tsusue 1978, Takikawa 1979]
Inhibitors (-) in Priestia megaterium: 4-chloromercuribenzoate (1 mM, 69% inhibition) [Tsusue 1978, Takikawa 1979]; 8-Azaguanine (1 mM, 58% inhibition) [Tsusue 1978, Takikawa 1979]; KCN (10 mM, 12% inhibition) [Tsusue 1978, Takikawa 1979]
KM in Priestia megaterium: 1.3 mM for 2-amino-4-oxo-3,4-dihydropteridine-6-carboxylic acid (25°C, pH 7.0) [Tsusue 1978, Takikawa 1979]
Specific activity in Priestia megaterium: 0.017 µmol/min/mg (25°C, pH 7.0) [Tsusue 1978, Takikawa 1979]
Molecular weight in Priestia megaterium: 110000 Da (gel filtration) [Tsusue 1978, Takikawa 1979]
pH optimum in Priestia megaterium: 7.3 (substrate: 2-amino-4-oxo-3,4-dihydropteridine-6-carboxylic acid) [Tsusue 1978, Takikawa 1979]
pH range in Priestia megaterium: 5.5-8 (pH 5.5: about 65% of maximal activity, pH 8.0: about 85% of maximal activity) [Takikawa 1979]
Stability in Priestia megaterium: freezing and thawing causes a severe loss of activity [Takikawa 1979]
Storage in Priestia megaterium: -20°C or -80°C, the activity is maintained for several months [Takikawa 1979]; 4°C, the activity decreases about 80% after standing overnight [Takikawa 1979]
Purification in Priestia megaterium: partial [Takikawa 1979]

Protein in Rattus norvegicus: studied in [Rembold.H.; Simmersbach 1969, Jayaraman 2016]
Substrates and products in Rattus norvegicus: 2-amino-4-hydroxypteridine + H2O -> 2,4-dihydroxypteridine + NH3 (i.e. pterin. The enzyme specifically deaminates pterin, isoxanthopterin and tetrahydropterin; product: i.e. lumazine) [Rembold.H.; Simmersbach 1969]; 2-amino-5,6,7,8-tetrahydropteridin-4(1H)-one + H2O -> 5,6,7,8-tetrahydropteridine-2,4(1H,3H)-dione + NH3 (the enzyme specifically deaminates pterin, isoxanthopterin and tetrahydropterin) [Rembold.H.; Simmersbach 1969]; 2-aminopteridine-4,7(1H,8H)-dione + H2O -> 7-hydroxypteridine-2,4(1H,3H)-dione + NH3 (i.e. isoxanthopterin. The enzyme specifically deaminates pterin, isoxanthopterin and tetrahydropterin; product: i.e. 7-hydroxylumazine) [Rembold.H.; Simmersbach 1969]; xanthopterin, biopterin, neopterin, pterin-6-carboxylic acid, and 6-hydroxymethylpterin are not deaminated [Rembold.H.; Simmersbach 1969]
Activators (+) in Rattus norvegicus: 4-chloromercuribenzoate (0.1-1 mM, about 25% increase in activity) [Rembold.H.; Simmersbach 1969]
Inhibitors (-) in Rattus norvegicus: Azaguanine (0.00145 mM, 57% inhibition) [Rembold.H.; Simmersbach 1969]; CN- (0.5 mM, 48% inhibition) [Rembold.H.; Simmersbach 1969]; lumazine (0.00145 mM, 57% inhibition) [Rembold.H.; Simmersbach 1969]; KCN (moderate inhibition) [Jayaraman 2016]; lumazine (moderate inhibition) [Jayaraman 2016]; p-chloromercuribenzoate (moderate inhibition) [Jayaraman 2016]
KM in Rattus norvegicus: 0.03 mM for 2-Amino-4-hydroxypteridine (pH 6.5, 37°C) [Rembold.H.; Simmersbach 1969]
Source tissue in Rattus norvegicus: liver [Rembold.H.; Simmersbach 1969]
pH optimum in Rattus norvegicus: 6.5 [Rembold.H.; Simmersbach 1969]
Temperature optimum in Rattus norvegicus: 37 °C (assay at) [Rembold.H.; Simmersbach 1969]

Protein in unidentified prokaryotic organism: P0CI72 [Hall 2010]
Substrates and products in unidentified prokaryotic organism: 2-amino-4-oxo-3,4-dihydropteridine-6-carboxylic acid + H2O -> 2,4-dioxo-1,2,3,4-tetrahydropteridine-6-carboxylic acid + NH3 (i.e. pterin 6-carboxylate; product: i.e. 2,4-dioxo-pteridine-6-carboxylate) [Hall 2010]; 2-aminopteridine-4,7(1H,8H)-dione + H2O -> 7-hydroxypteridine-2,4(1H,3H)-dione + NH3 (i.e. isoxanthopterin. The enzyme specifically deaminates pterin, isoxanthopterin and tetrahydropterin; product: i.e. 7-hydroxylumazine) [Hall 2010]
KM in unidentified prokaryotic organism: 0.008 mM for 2-aminopteridine-4,7(1H,8H)-dione (pH 8.5, 30°C) [Hall 2010]; 0.14 mM for 2-amino-4-oxo-3,4-dihydropteridine-6-carboxylic acid (pH 8.5, 30°C) [Hall 2010]
kcat in unidentified prokaryotic organism: 1.01 s-1 for 2-amino-4-oxo-3,4-dihydropteridine-6-carboxylic acid (pH 8.5, 30°C) [Hall 2010]; 1.05 s-1 for 2-aminopteridine-4,7(1H,8H)-dione (pH 8.5, 30°C) [Hall 2010]
kcat/KM in unidentified prokaryotic organism: 7.2 mM-1 s-1 for 2-amino-4-oxo-3,4-dihydropteridine-6-carboxylic acid (pH 8.5, 30°C) [Hall 2010]; 131.3 mM-1 s-1 for 2-aminopteridine-4,7(1H,8H)-dione (pH 8.5, 30°C) [Hall 2010]
Crystal structure in unidentified prokaryotic organism: vapor diffusion method, diffraction quality crystals of the selenomethionine form of Sgx9339a are obtained in trigonal space group P3121 at room temperature [Hall 2010]
Names used in unidentified prokaryotic organism: Sgx9339a [Hall 2010]

Protein in Alcaligenes metalcaligenes: studied in [Levenberg 1959, Jayaraman 2016]
Substrates and products in Alcaligenes metalcaligenes: 2-amino-4-hydroxypteridine + H2O => 2,4-dihydroxypteridine + NH3 (i.e. pterin; product: i.e. lumazine) [Levenberg 1959]; Only pteridines possessing the pterin structure (i.e. the 2-amino and 4-hydroxyl functional groups) are deaminated. The nature of the substitution at carbon 6 is relatively unimportant. However, an hydroxyl group at this position results in an inactive substance. Carbon 7 must be unsubstituted, since blocking of this position by a methyl or carboxyl function destroys the ability of the pterin to serve as a substrate. An N-5-formylated and reduced pterin is not deaminated [Levenberg 1959]
Inhibitors (-) in Alcaligenes metalcaligenes: 2-amino-4-hydroxypteridin-6-carboxylic acid [Levenberg 1959]; KF [Levenberg 1959]; NaF [Levenberg 1959]; p-chloromercuribenzoate [Levenberg 1959]; no inhibition by: KCN or 8-hydroxyquinoline sulfate [Jayaraman 2016]; p-chloromercuribenzoate (strong inhibition) [Jayaraman 2016]
pH optimum in Alcaligenes metalcaligenes: 6.3-6.7 (although the reaction proceeds in the complete absence of phosphate, the rate of deamination is slightly faster in phosphate than in Tris buffer) [Levenberg 1959]

Protein in Agrobacterium tumefaciens: aglK (B9J850) [Fan 2013]
Substrates and products in Agrobacterium tumefaciens: 2-amino-4-hydroxy-6-hydroxymethyl-7,8-dihydropteridine + H2O -> 2,4-dihydroxy-6-hydroxymethyl-7,8-dihydropteridine + NH3 [Fan 2013]; 2-aminopteridin-4(1H)-one + H2O -> 2-hydroxypteridin-4(1H)-one + NH3 [Fan 2013]; 2-aminopteridin-4(3H)-one + H2O -> 2-hydroxypteridin-4(3H)-one + NH3 [Fan 2013]
Cloning in Agrobacterium tumefaciens: expressed in Escherichia coli BL21(DE3) cells [Fan 2013]
Purification in Agrobacterium tumefaciens: Strep-Tactin column chromatography, HisTrap column chromatography, and S200 gel filtration [Fan 2013]
Names used in Agrobacterium tumefaciens: Arad3529 [Fan 2013]; PDA [Fan 2013]

Protein in Dictyostelium discoideum: studied in [Jayaraman 2016]
Activators (+) in Dictyostelium discoideum: 3',5'-cAMP (activates) [Jayaraman 2016]; folic acid (activates) [Jayaraman 2016]; pterin (activates) [Jayaraman 2016]
Inhibitors (-) in Dictyostelium discoideum: folic acid (extra cellular enzyme complex inhibition) [Jayaraman 2016]
Localisation in Dictyostelium discoideum: extracellular (extracellular isoform and membrane-bound isoform) [Jayaraman 2016]; membrane (extracellular isoform and membrane-bound isoform) [Jayaraman 2016]

Protein in Agrobacterium tumefaciens K84: aglK (B9J850) [Fan 2013]
Substrates and products in Agrobacterium tumefaciens K84: 2-amino-4-hydroxy-6-hydroxymethyl-7,8-dihydropteridine + H2O -> 2,4-dihydroxy-6-hydroxymethyl-7,8-dihydropteridine + NH3 [Fan 2013]; 2-aminopteridin-4(1H)-one + H2O -> 2-hydroxypteridin-4(1H)-one + NH3 [Fan 2013]; 2-aminopteridin-4(3H)-one + H2O -> 2-hydroxypteridin-4(3H)-one + NH3 [Fan 2013]

Protein in Apis mellifera: studied in [Rembold.H.; Simmersbach 1969]
Source tissue in Apis mellifera: larva (highest activity in 4-day-old larva) [Rembold.H.; Simmersbach 1969]

References:
[Tsusue 1978] Tsusue, M.; Takikawa, S.; Yokokawa, C.K. The bacterial catabolism of pteridines (1978), Dev. Biochem., 4, 153-158.
[Takikawa 1979] Takikawa, S.; Kitayama-Yokokawa, C.; Tsusue, M. Pterin deaminase from Bacillus megaterium (1979), J. Biochem., 85, 785-790.
[Rembold.H.; Simmersbach 1969] Rembold.H.; Simmersbach, F. Catabolism of pteridine cofactors. II. A specific pterin deaminase in rat liver (1969), Biochim. Biophys. Acta, 184, 589-596.
[Hall 2010] Hall, R.S.; Agarwal, R.; Hitchcock, D.; Sauder, J.M.; Burley, S.K.; Swaminathan, S.; Raushel, F.M. Discovery and structure determination of the orphan enzyme isoxanthopterin deaminase (2010), Biochemistry, 49, 4374-4382.
[Levenberg 1959] Levenberg, B.; Hayaishi, O. A bacterial pterin deaminase (1959), J. Biol. Chem., 234, 955-961.
[Fan 2013] Fan, H.; Hitchcock, D.S.; Seidel, R.D.; Hillerich, B.; Lin, H.; Almo, S.C.; Sali, A.; Shoichet, B.K.; Raushel, F.M. Assignment of pterin deaminase activity to an enzyme of unknown function guided by homology modeling and docking (2013), J. Am. Chem. Soc., 135, 795-803.
[Jayaraman 2016] Jayaraman, A.; Thandeeswaran, M.; Priyadarsini, U.; Sabarathinam, S.; Nawaz, K.A.; Palaniswamy, M. Characterization of unexplored amidohydrolase enzyme-pterin deaminase (2016), Appl. Microbiol. Biotechnol., 100, 4779-4789 .